mannosyl-oligosaccharide glucosidase
KEGG ortholog K01228
Symbol: MOGS
EC: 3.2.1.106

Reactions catalysed:
- H2O + G00009 <=> beta-D-Glucose + G00171 (R05979)

Pathways:
- N-Glycan biosynthesis (map00510)
- Metabolic pathways (map01100)
- Protein processing in endoplasmic reticulum (map04141)

Modules:
- N-glycan precursor trimming (M00073)

Diseases:
- Congenital disorders of glycosylation type II (H00119)

Functional classification:
- KEGG Orthology (KO) > Brite Hierarchies > Protein families: signaling and cellular processes > Exosome
- Enzymes > 3. Hydrolases > 3.2  Glycosylases > 3.2.1  Glycosidases, i.e. enzymes that hydrolyse O- and S-glycosyl compounds > 3.2.1.106  mannosyl-oligosaccharide glucosidase
- Exosome > Exosomal proteins > Exosomal proteins of other body fluids (saliva and urine)

Genes in model organisms:
- Homo sapiens (human): MOGS
- Mus musculus (house mouse): Mogs
- Drosophila melanogaster (fruit fly): GCS1
- Caenorhabditis elegans (nematode): mogs-1
- Saccharomyces cerevisiae (budding yeast): CWH41
- Arabidopsis thaliana (thale cress): AT1G24320, GCS1
- Rattus norvegicus (rat): Mogs
- Danio rerio (zebrafish): mogs
- Schizosaccharomyces pombe (fission yeast): gls1
- Oryza sativa japonica (Japanese rice): 4327748

Cross-references:
- GO: 0004573

References:
- De Praeter CM et al. A novel disorder caused by defective biosynthesis of N-linked oligosaccharides due to glucosidase I deficiency. Am J Hum Genet 66:1744-56 (2000) doi:10.1086/302948
- Ruddock LW and Molinari M. N-glycan processing in ER quality control. J Cell Sci 119:4373-80 (2006) doi:10.1242/jcs.03225
